Participants:
- 3-hydroxypropanal: CHEBI:17871; formula C3H6O2, charge 0; SMILES O=CCCO
- NADP(+) [NADP(3−)]: CHEBI:58349; formula C21H25N7O17P3, charge -3; SMILES NC(=O)c1ccc[n+]([C@@H]2O[C@H](COP(=O)([O-])OP(=O)([O-])OC[C@H]3O[C@@H](n4cnc5c(N)ncnc54)[C@H](OP(=O)([O-])[O-])[C@@H]3O)[C@@H](O)[C@H]2O)c1
- H2O [water]: CHEBI:15377; formula H2O, charge 0; SMILES O
- 3-hydroxypropanoate [3-hydroxypropionate]: CHEBI:16510; formula C3H5O3, charge -1; SMILES O=C([O-])CCO
- NADPH [NADPH(4−)]: CHEBI:57783; formula C21H26N7O17P3, charge -4; SMILES NC(=O)C1=CN([C@@H]2O[C@H](COP(=O)([O-])OP(=O)([O-])OC[C@H]3O[C@@H](n4cnc5c(N)ncnc54)[C@H](OP(=O)([O-])[O-])[C@@H]3O)[C@@H](O)[C@H]2O)C=CC1
- 2 x H(+) [hydron]: CHEBI:15378; formula H, charge 1; SMILES [H+]
Reaction SMILES (left to right): [H]C(=O)CCO.NC(=O)C1=CC=C[N+]([C@@H]2O[C@H](COP(=O)([O-])OP(=O)([O-])OC[C@H]3O[C@@H](N4C=NC5=C4N=CN=C5N)[C@H](OP(=O)([O-])[O-])[C@@H]3O)[C@@H](O)[C@H]2O)=C1.[H]O[H]>>O=C([O-])CCO.NC(=O)C1=CN([C@@H]2O[C@H](COP(=O)([O-])OP(=O)([O-])OC[C@H]3O[C@@H](N4C=NC5=C4N=CN=C5N)[C@H](OP(=O)([O-])[O-])[C@@H]3O)[C@@H](O)[C@H]2O)C=CC1.[H+].[H+]
Status: approved, chemically balanced.

Enzymes curated in Swiss-Prot (1 proteins, 1 organisms):
- Escherichia coli (strain K12): puuC, Gamma-glutamyl-gamma-aminobutyraldehyde dehydrogenase (P23883; experimental; PMID:18668238)

Literature: PMID:18668238

These participants make up RHEA:59428: 3-hydroxypropanal + NADP(+) + H2O = 3-hydroxypropanoate + NADPH + 2 H(+)
Gene Ontology function: GO:0033721 aldehyde dehydrogenase (NADP+) activity
Specific form of: a short-chain fatty aldehyde + NADP(+) + H2O = a short-chain fatty acid + NADPH + 2 H(+) (RHEA:76967)
